Pathway figure: DE mRNA corresponding genes in the cultivar “Huoche” under heat stress
Paper: Early Response of Radish to Heat Stress by Strand-Specific Transcriptome and miRNA Analysis. Zhuang Yang, et al. Int J Mol Sci. 2019 Jul;20(13):3321. PMC6651063, F6
Possible Homo sapiens genes, matched automatically to the figure's text: ELF3, PRR9, FER, PRR3, PRR7

Caption: The “circadian rhythm-plant” pathway enriched by KEGG analysis of DE mRNA corresponding genes in the cultivar “Huoche” under heat stress. KEGG orthology (KO) nodes containing up-regulated genes are marked with red boxes, while KO nodes containing down-regulated genes are marked with blue boxes. PHYA, phytochrome A; COP1, E3 ubiquitin-protein ligase RFWD2; GI, gigantea; PRR7, pseudo-response regulator 7; PRR5, pseudo-response regulator 5; CHE, transcription factor TCP21 (protein CCA1 HIKING EXPEDITION); TOC1, pseudo-response regulator 1; LHY, MYB-related transcription factor LHY; CCA1, circadian clock associated 1; CK2α, casein kinase II subunit alpha; CK2β, casein kinase II subunit beta; CDF1, Dof zinc finger protein DOF5.5.
